# hsa-miR-130b-5p

Organism: Mus musculus
Source: miRTarBase
Content: experimentally tested microRNA to target interactions; genes are those of the organism named

Repressed targets with strong evidence (1):
- Sirt4 (sirtuin 4): Luciferase reporter assay, Western blotting, Microarray, qRT-PCR; PMID 34272822
